MNXR203674: reaction in the MetaNetX namespace

Reaction: CMP + an N(4)-{alpha-Neu5Ac-(2->6)-beta-D-Gal-(1->4)-beta-D-GlcNAc-(1->2)-alpha-D-Man-(1->3)-[alpha-Neu5Ac-(2->3)-beta-D-Gal-(1->4)-6-O-sulfo-beta-D-GlcNAc-(1->3)-beta-D-Gal-(1->4)-beta-D-GlcNAc-(1->3)-beta-D-Gal-(1->4)-beta-D-GlcNAc-(1->2)-alpha-D-Man-(1->6)]-beta-D-Man-(1->4)-beta-D-GlcNAc-(1->4)-beta-D-GlcNAc}-L-asparaginyl-[protein] = CMP-N-acetyl-beta-neuraminate + an N(4)-{alpha-Neu5Ac-(2->6)-beta-D-Gal-(1->4)-beta-D-GlcNAc-(1->2)-alpha-D-Man-(1->3)-[beta-D-Gal-(1->4)-6-O-sulfo-beta-D-GlcNAc-(1->3)-beta-D-Gal-(1->4)-beta-D-GlcNAc-(1->3)-beta-D-Gal-(1->4)-beta-D-GlcNAc-(1->2)-alpha-D-Man-(1->6)]-beta-D-Man-(1->4)-beta-D-GlcNAc-(1->4)-beta-D-GlcNAc}-L-asparaginyl-[protein]
Not balanced or not checked.

The same reaction in each source database:
- Rhea 82987: an N(4)-{alpha-Neu5Ac-(2->6)-beta-D-Gal-(1->4)-beta-D-GlcNAc-(1->2)-alpha-D-Man-(1->3)-[beta-D-Gal-(1->4)-6-O-sulfo-beta-D-GlcNAc-(1->3)-beta-D-Gal-(1->4)-beta-D-GlcNAc-(1->3)-beta-D-Gal-(1->4)-beta-D-GlcNAc-(1->2)-alpha-D-Man-(1->6)]-beta-D-Man-(1->4)-beta-D-GlcNAc-(1->4)-beta-D-GlcNAc}-L-asparaginyl-[protein] + CMP-N-acetyl-beta-neuraminate = an N(4)-{alpha-Neu5Ac-(2->6)-beta-D-Gal-(1->4)-beta-D-GlcNAc-(1->2)-alpha-D-Man-(1->3)-[alpha-Neu5Ac-(2->3)-beta-D-Gal-(1->4)-6-O-sulfo-beta-D-GlcNAc-(1->3)-beta-D-Gal-(1->4)-beta-D-GlcNAc-(1->3)-beta-D-Gal-(1->4)-beta-D-GlcNAc-(1->2)-alpha-D-Man-(1->6)]-beta-D-Man-(1->4)-beta-D-GlcNAc-(1->4)-beta-D-GlcNAc}-L-asparaginyl-[protein] + CMP + H(+)
